ENP2 (SGD:S000003377)
GO-CAM causal activity model. Organism: Saccharomyces cerevisiae S288C.

Annotated activities:
- ENP2 has no recorded molecular function [no data found: GO_REF:0000015]
- ENP2 acts in ribosomal small subunit biogenesis [mutant phenotype: PMID 19806183]
- ENP2 acts in maturation of SSU-rRNA from tricistronic rRNA transcript (SSU-rRNA, 5.8S rRNA, LSU-rRNA) [mutant phenotype: PMID 24357410]
Other statements:
- ENP2 (located in nucleolus) [high throughput direct assay: PMID 14690591]
- ENP2 (part of 90S preribosome) [high throughput direct assay: PMID 12150911]
- ENP2 (part of small-subunit processome) [mutant phenotype: PMID 24357410]